L-methionine biosynthesis via de novo pathway in Escherichia coli (strain 55989 / EAEC)

Class: Amino-acid biosynthesis

Sub-pathway: O-succinyl-L-homoserine from L-homoserine
Step 1 of 1: Homoserine O-succinyltransferase, gene metAS (EC55989_4498), UniProt B7LAV1, EC 2.3.1.46
  L-homoserine + succinyl-CoA = O-succinyl-L-homoserine + CoA [RHEA:22008]
  Location: Cytoplasm
  Function: Transfers a succinyl group from succinyl-CoA to L-homoserine, forming succinyl-L-homoserine.
  Evidence for the pathway: by sequence model
